Ginsenoside Rg5 Improves Radiation‐Induced Heart Injury via PPARG/PDK1/AKT1 Pathway
Ginsenoside Rg5 Improves Radiation‐Induced Heart Injury via PPARG/PDK1/AKT1 Pathway. Dao‐ming Zhang, et al. J Cell Mol Med. 2025 Oct;29(20). PMC12528005, F7

Ginsenoside Rg5 improves radiation‐induced heart injury via PPARG/PDK1/AKT1 Pathway

Candidate Homo sapiens genes, from OCR of the figure and alias matching: AKT1, PPARG, PDK1
